IMP biosynthesis via de novo pathway in Vibrio vulnificus (strain YJ016)

Class: Purine metabolism

Sub-pathway: N(1)-(5-phospho-D-ribosyl)glycinamide from 5-phospho-alpha-D-ribose 1-diphosphate
Step 2 of 2: Phosphoribosylamine--glycine ligase, gene purD (VV3143), UniProt Q7MGT4, EC 6.3.4.13
  5-phospho-beta-D-ribosylamine + glycine + ATP = N(1)-(5-phospho-beta-D-ribosyl)glycinamide + ADP + phosphate + H(+) [RHEA:17453]
  Cofactors: Mg(2+), Mn(2+)
  Evidence for the pathway: by sequence model

Sub-pathway: N(2)-formyl-N(1)-(5-phospho-D-ribosyl)glycinamide from N(1)-(5-phospho-D-ribosyl)glycinamide (formate route)
Step 1 of 1: Formate-dependent phosphoribosylglycinamide formyltransferase, gene purT (VV1963), UniProt Q7MK47, EC 6.3.1.21
  N(1)-(5-phospho-beta-D-ribosyl)glycinamide + formate + ATP => N(2)-formyl-N(1)-(5-phospho-beta-D-ribosyl)glycinamide + ADP + phosphate + H(+) [RHEA:24829]
  Function: Involved in the de novo purine biosynthesis. Catalyzes the transfer of formate to 5-phospho-ribosyl-glycinamide (GAR), producing 5-phospho-ribosyl-N-formylglycinamide (FGAR). Formate is provided by PurU via hydrolysis of 10-formyl-tetrahydrofolate.
  Evidence for the pathway: by sequence model

Sub-pathway: 5-amino-1-(5-phospho-D-ribosyl)imidazole from N(2)-formyl-N(1)-(5-phospho-D-ribosyl)glycinamide
Step 1 of 2: Phosphoribosylformylglycinamidine synthase, gene purL (VV0847), UniProt Q7MN70, EC 6.3.5.3
  N(2)-formyl-N(1)-(5-phospho-beta-D-ribosyl)glycinamide + L-glutamine + ATP + H2O = 2-formamido-N(1)-(5-O-phospho-beta-D-ribosyl)acetamidine + L-glutamate + ADP + phosphate + H(+) [RHEA:17129]
  Location: Cytoplasm
  Evidence for the pathway: by sequence model
Step 2 of 2: Phosphoribosylformylglycinamidine cyclo-ligase, gene purM (VV2515), UniProt Q7MIK1, EC 6.3.3.1
  2-formamido-N(1)-(5-O-phospho-beta-D-ribosyl)acetamidine + ATP = 5-amino-1-(5-phospho-beta-D-ribosyl)imidazole + ADP + phosphate + H(+) [RHEA:23032]
  Location: Cytoplasm
  Evidence for the pathway: by sequence model

Sub-pathway: 5-amino-1-(5-phospho-D-ribosyl)imidazole-4-carboxylate from 5-amino-1-(5-phospho-D-ribosyl)imidazole (N5-CAIR route)
Step 1 of 2: N5-carboxyaminoimidazole ribonucleotide synthase, gene purK (VV3219), UniProt Q7MGL1, EC 6.3.4.18
  5-amino-1-(5-phospho-beta-D-ribosyl)imidazole + hydrogencarbonate + ATP = 5-carboxyamino-1-(5-phospho-D-ribosyl)imidazole + ADP + phosphate + 2 H(+) [RHEA:19317]
  Evidence for the pathway: by sequence model
Step 2 of 2: N5-carboxyaminoimidazole ribonucleotide mutase, gene purE (VV3218), UniProt Q7MGL2, EC 5.4.99.18
  5-carboxyamino-1-(5-phospho-D-ribosyl)imidazole + H(+) = 5-amino-1-(5-phospho-D-ribosyl)imidazole-4-carboxylate [RHEA:13193]
  Evidence for the pathway: by sequence model

Sub-pathway: 5-amino-1-(5-phospho-D-ribosyl)imidazole-4-carboxamide from 5-amino-1-(5-phospho-D-ribosyl)imidazole-4-carboxylate
Step 1 of 2: Phosphoribosylaminoimidazole-succinocarboxamide synthase, gene purC (VV1468), UniProt Q7MLF9, EC 6.3.2.6
  5-amino-1-(5-phospho-D-ribosyl)imidazole-4-carboxylate + L-aspartate + ATP = (2S)-2-[5-amino-1-(5-phospho-beta-D-ribosyl)imidazole-4-carboxamido]succinate + ADP + phosphate + 2 H(+) [RHEA:22628]
  Evidence for the pathway: by sequence model

Sub-pathway: 5-formamido-1-(5-phospho-D-ribosyl)imidazole-4-carboxamide from 5-amino-1-(5-phospho-D-ribosyl)imidazole-4-carboxamide (10-formyl THF route)
Step 1 of 1: Bifunctional purine biosynthesis protein PurH, gene purH (VV3142), UniProt Q7MGT5, EC 2.1.2.3, 3.5.4.10
  (6R)-10-formyltetrahydrofolate + 5-amino-1-(5-phospho-beta-D-ribosyl)imidazole-4-carboxamide = 5-formamido-1-(5-phospho-D-ribosyl)imidazole-4-carboxamide + (6S)-5,6,7,8-tetrahydrofolate [RHEA:22192]
  IMP + H2O = 5-formamido-1-(5-phospho-D-ribosyl)imidazole-4-carboxamide [RHEA:18445]
  Evidence for the pathway: by sequence model

Sub-pathway: IMP from 5-formamido-1-(5-phospho-D-ribosyl)imidazole-4-carboxamide
Step 1 of 1: Bifunctional purine biosynthesis protein PurH, gene purH (VV3142), UniProt Q7MGT5, EC 2.1.2.3, 3.5.4.10
  (6R)-10-formyltetrahydrofolate + 5-amino-1-(5-phospho-beta-D-ribosyl)imidazole-4-carboxamide = 5-formamido-1-(5-phospho-D-ribosyl)imidazole-4-carboxamide + (6S)-5,6,7,8-tetrahydrofolate [RHEA:22192]
  IMP + H2O = 5-formamido-1-(5-phospho-D-ribosyl)imidazole-4-carboxamide [RHEA:18445]
  Evidence for the pathway: by sequence model
